Automatic matches of the figure's words to Homo sapiens gene names (unchecked): CFTR, ACE2, IL1B

Caption: The sensitivity of cystic fibrosis transmembrane regulator (CFTR) carriers to COVID‐19 inflammatory response. The absence of functional CFTR on the surface of the airway cells mediates the inflammatory response in CF that initiates a chronic pro‐inflammatory response through NFκB (A). In the presence of ΔF508‐CFTR on the cell surface of CF heterozygotes is a critical mediator of this hyper‐inflammatory immune response. Furthermore, in the presence of misfolded CFTR protein may also trigger the NFκB inflammation signalling pathway (B). The endocytosis of the ACE‐2 receptor after COVID‐19 binding leads to the accumulation of Angiotensin II and, therefore, respiratory distress and lung injuries through NF‐kB signalling (C). Consequently, heterozygotes of CFTR are more sensitive to cytokine storms mediated by NF‐kB, and the severity of SARS‐CoV‐2 is higher on this population
Paper: Are cystic fibrosis mutation carriers a potentially highly vulnerable group to COVID‐19?. Panagiotis Sarantis, et al. J Cell Mol Med. 2020 Oct 3 ;24(22):13542-13545. PMC7675715, F1
Pathway figure: Sensitivity of cystic fibrosis transmembrane regulator (CFTR) carriers to COVID‐19 inflammatory response
